Pathway: acetyl-CoA biosynthesis
Organism: Bacillus mycoides (strain KBAB4) (Bacillus weihenstephanensis)

Class: Metabolic intermediate biosynthesis

Sub-pathway: acetyl-CoA from acetate
Step 1 of 2: Acetate kinase, gene ackA (BcerKBAB4_4468), UniProt A9VKE9, EC 2.7.2.1
  acetate + ATP = acetyl phosphate + ADP [RHEA:11352]
  Cofactors: Mg(2+), Mn(2+)
  Location: Cytoplasm
  Evidence for the pathway: by sequence model
